MNXR177719: RXN0-6277.c

Reaction: H(+) (MNXM1) + biotinate sulfoxide (MNXM3932) + Red-Thioredoxin (MNXM741336) = biotin (MNXM304) + Ox-Thioredoxin (MNXM729080) + H2O (WATER)
Mass and charge balanced.
Compounds:
- H(+) (MNXM1; mnx:PROTON), H, charge 1, SMILES [H+]
- biotinate sulfoxide (MNXM3932; chebi:62046), C10H15N2O4S, charge -1, SMILES O=C([O-])CCCC[C@H]1[C@H]2NC(=O)N[C@H]2CS1=O
- Red-Thioredoxin (MNXM741336; seedM:cpd28060), C10H14N4O4S2*4, charge 0, SMILES [*][NH2+]C(C[S-])C(=O)NC([*])C(=O)NC([*])C(=O)NC(CS)C([*])=O
- biotin (MNXM304; chebi:57586), C10H15N2O3S, charge -1, SMILES O=C([O-])CCCC[C@@H]1SC[C@@H]2NC(=O)N[C@@H]21
- Ox-Thioredoxin (MNXM729080; seedM:cpd27735), C10H13N4O4S2*4, charge 1, SMILES [*][NH2+]C1CSSCC(C([*])=O)NC(=O)C([*])NC(=O)C([*])NC1=O
- H2O (WATER; mnx:WATER), H2O, charge 0, SMILES [H]O[H]
EC numbers: 1.-.-.-

The same reaction in each source database:
- ModelSEED rxn26376 (RXN0-6277.c): d-biotin d-sulfoxide + Red-Thioredoxin = H2O + BIOT + Ox-Thioredoxin
